Organism: Homo sapiens

Causal relations, from stimulus to outcome:
- FZD7 (Frizzled-7) is a component of FZD7/SDC4 (complex).
  Evidence (PMID 23290138; Homo sapiens, satellite cell, skeletal muscle): We next examined whether endogenous Fzd7 and Sdc4 form a receptor complex in satellite cells […] Therefore, we conclude that Fzd7 and Sdc4 form a co-receptor complex in activated satellite cells.
- SDC4 (Syndecan-4) is a component of FZD7/SDC4 (complex).
  Evidence (PMID 23290138; Homo sapiens, satellite cell, skeletal muscle): We next examined whether endogenous Fzd7 and Sdc4 form a receptor complex in satellite cells […] Therefore, we conclude that Fzd7 and Sdc4 form a co-receptor complex in activated satellite cells.
- WNT7A (Protein Wnt-7a) up-regulates the activity of FZD7 by binding.
  Evidence (PMID 23290138): Wnt7a-Fzd7 signaling stimulates symmetric stem cell divisions
  Evidence (PMID 22944199; Homo sapiens, muscle, skeletal muscle): Analysis of the expression of the fzd receptors during somitogenesis demonstrated that fzd7 is expressed in the hypaxial region of the somite, suggesting an interaction with wnt7a.
  Evidence (PMID 23290138; Homo sapiens, satellite cell, skeletal muscle): Our previous work has demonstrated that ligation of Wnt7a to Fzd7 activates the planar cell polarity (PCP) pathway […] Therefore, we conclude that the Fzd7/Sdc4 co-receptor complex binds both Wnt7a and FN.
- WNT7A up-regulates the activity of MYOD1 (indirect).
  Evidence (PMID 9753670; Mus musculus, muscle, skeletal muscle): Differential activation of Myf5 and MyoD by different Wnts in explants of mouse paraxial mesoderm and the later activation of myogenesis in the absence of Myf5
  Evidence (PMID 22944199; Mus musculus, muscle, skeletal muscle): In explant cultures of mouse paraxial mesoderm, wnt1 induced expression of the mrf myf5, whereas wnt7a or wnt6 preferentially activated the mrf myod. Here we report that cells expressing wnt1 will preferentially activate myf5 while cells expressing wnt7a will preferentially activate myod
- WNT7A up-regulates the activity of Frizzled (protein family) by binding.
  Evidence (PMID 15578921; Homo sapiens): Wnt proteins bind to the frizzled receptors and lrp5/6 co-receptors, and through stabilizing the critical mediator betBeta-catenin, initiate a complex signaling cascade that plays an important role in regulating cell proliferation and differentiation.
- FN1 (Fibronectin) up-regulates the activity of SDC4 by binding.
  Evidence (PMID 23290138; Homo sapiens): Sdc4 is a high affinity receptor for fibronectin (FN) […] Therefore, we conclude that Sdc4 binds FN on activated satellite cells.
- Wnt (protein family: WNT10B, WNT7A, WNT9A, WNT9B, WNT11, WNT1, WNT2, WNT5A, WNT3, WNT3A, WNT4, WNT7B, WNT2B, WNT8B, WNT10A, WNT8A, WNT5B, WNT16, WNT6) up-regulates the activity of Frizzled (protein family) by binding.
  Evidence (PMID 23290138; Homo sapiens): Wnt proteins bind to the frizzled receptors and lrp5/6 co-receptors, and through stabilizing the critical mediator betBeta-catenin, initiate a complex signaling cascade that plays an important role in regulating cell proliferation and differentiation.
- Wnt (protein family) up-regulates the activity of FZD7 by binding.
  Evidence (PMID 18313787; Homo sapiens, HuH-7 cell): These experiments suggest that activation of the Wnt/β-catenin pathway by Wnt3 is mediated in part through FZD7 in HCC cells.
- Wnt (protein family) stabilizes CTNNB1 (indirect).
  Evidence (PMID 17081971): The central player in the canonical Wnt cascade is β-catenin, a cytoplasmic protein whose stability is regulated by the destruction complex.
- FZD7 up-regulates DVL1 by binding.
  Evidence (PMID 22179044): In non-canonical Wnt signalling, Wnt proteins bind Fzd and glypican-4, to activate Dsh at the cell membrane, leading to activation of Rho and JNK
- FZD7 up-regulates the activity of RAC1 (indirect).
  Evidence (PMID 23290138): We observed that overexpression of Fzd7 or stimulation with FN resulted in increased levels of active Rac1 in primary myoblasts
- MYOD1 (Myoblast determination protein 1) up-regulates Skeletal_muscle_differentiation (phenotype) (indirect).
  Evidence (PMID 8288123; Homo sapiens): The myogenic regulators myod, myogenin, myf5, and mrf4 share -80% amino acid identity within a basic helix-loop-helix (bHLH) motif that mediates dimerization and dna binding. [...] myogenic bHLH proteins form heterodimers with ubiquitous bHLH proteins, known as e proteins, and activate the transcription of muscle-specific genes by binding to the e-box consensus sequence (canntg) in muscle gene promoters and enhancers.
- SDC4 up-regulates DVL1 by binding.
  Evidence (PMID 23151663; Homo sapiens): Like other wnt co-receptors, syndecan 4 directly interacts with dvl during pcp 1.
- SDC4 up-regulates the activity of RAC1 by binding.
  Evidence (PMID 23290138; Homo sapiens, satellite cell, skeletal muscle): Rac1 is associated with Sdc4 and is activated by FN binding […] We observed that over-expression of Fzd7, or stimulation with FN resulted in increased levels of active Rac1 in primary myoblasts
- CTNNB1 (Catenin beta-1) up-regulates the activity of MYOD1 by binding.
  Evidence (PMID 18316399; Homo sapiens, muscle): We showed that beta-catenin interacts directly with myod, a basic helix-loop-helix transcription factor essential for muscle differentiation and enhances its binding to e box elements and transcriptional activity.
  Evidence (PMID 18316399): Together, these results suggest that B-Cat increases MyoD binding to E box elements
- Frizzled (protein family: FZD9, FZD6, FZD7, FZD5, FZD2, FZD8, FZD3, FZD4, FZD10, FZD1) up-regulates the activity of CTNNB1 (indirect).
  Evidence (PMID 18697834): […] we suggest that Wnt1, Wnt3a and Wnt5a result in the accumulation of Act-β-Cat
- Frizzled (protein family) up-regulates CTNNB1 (indirect).
  Evidence (PMID 23209147; skeletal muscle): The Wnt–FZD–LRP5/6 trimeric complex recruits Dishevelled (DVL) and Axin through the intracellular domains of FZD and LRP5/6, resulting in inhibition of β-catenin phosphorylation and thus ensuing β-catenin stabilization.
- Frizzled (protein family) up-regulates DVL1 by binding.
  Evidence (PMID 19279717): Wnt signaling is transduced through Fz independent of LRP5/6 leading to the activation of Dsh.
  Evidence (PMID 19279717): After binding of Wnt to the receptor complex, the signal is transduced to cytoplasmic phosphoprotein Dishevelled (Dsh/Dvl), and studies have uncovered that Dsh can directly interact with Fz
- Frizzled (protein family) up-regulates the activity of DVL1 by binding.
  Evidence (PMID 22944199; Homo sapiens): When canonical wnts bind to their respective fzd receptors, heterotrimeric g-proteins and dsh get activated and lead to the recruitment of axin to the fzd co-receptor lrp.
- DVL1 (Segment polarity protein dishevelled homolog DVL-1) up-regulates the activity of CTNNB1 by binding.
  Evidence (PMID 15735151; Homo sapiens): Activated DVL binds and inhibits the phosphorylation of beta-catenin by GSK3B, blocking beta-catenin degradation so that beta catenin accumulates and translocates to the nucleus, where it interacts with the t cell specific factor (tcf)/lymphoid enhancer binding factor 1 (lef-1) transcription factor and induces the transcription of target genes such as c-jun, c-myc, and cyclin d1.
- DVL1 up-regulates the activity of RAC1 by binding.
  Evidence (PMID 19365405; Homo sapiens): B-catenin-independent wnt signaling can activate rho family gtpases through at least two mechanisms: (1) direct activation of rac1 by dvl;and (2) activation of rhoa via dvl-associated activator of morphogenesis-1 (daam1), possibly through the weak-similarity guaninenucleotide exchange factor (wgef)1.
- DVL1 up-regulates the activity of RAC1 (indirect).
  Evidence (PMID 23151663; Homo sapiens): In pcp , dvl binds to proteins such as pkc, atypical pkc (apkc), dvl associated activator of morphogenesis 1 (daam1), dvl-associating protein with a high frequency of leu residues (daple) and partitioning defective 6 (par6), which are important for the regulation of small gtpases such as rho and rac and, consequently, the cytoskeleton and cell polarity58.
- DVL1 down-regulates the activity of GSK3B/Axin/APC (complex) by binding.
  Evidence (PMID 20837657; Homo sapiens): In canonical wnt signaling, dsh phosphorylation inhibits the apcaxingsk3 complex, leading to beta-catenin stabilization.
  Evidence (PMID 10196136; Chlorocebus aethiops, COS cell): We have recently found that Dvl-1 directly binds to Axin and that the binding of Dvl-1 to Axin does not affect the interaction of GSK-3beta with Axin. It is possible that the binding of Dvl to Axin induces the structural change of the Axin complex; therefore GSK-3beta does not effectively phosphorylate Axin. This is the first demostration showing that Dvl inhibits the function of GSK-3beta directly.
- DVL1 up-regulates the activity of DAAM1 by binding.
  Evidence (PMID 19365405; Homo sapiens): B-catenin-independent wnt signaling can activate rho family gtpases through at least two mechanisms: (1) direct activation of rac1 by dvl;and (2) activation of rhoa via dvl-associated activator of morphogenesis-1 (daam1), possibly through the weak-similarity guaninenucleotide exchange factor (wgef)1.
- DVL1 up-regulates the activity of RHOA by binding.
  Evidence (PMID 27571105; Homo sapiens): Although there are other activators of PCP, Wnt5a can activate the PCP pathway by forming a complex with Fzd and Ror2 receptors, activating DVL, which in turn activates Rho-family small GTPases, including RhoA and Rac, and their downstream effectors, Rho-associated protein kinase (ROCK), the actin-binding protein, Filamin A and c-Jun N-terminal protein kinase (JNK)
- RAC1 (Ras-related C3 botulinum toxin substrate 1) up-regulates the activity of ROCK1 by binding.
  Evidence (PMID 27571105; Homo sapiens): Although there are other activators of PCP, Wnt5a can activate the PCP pathway by forming a complex with Fzd and Ror2 receptors, activating DVL, which in turn activates Rho-family small GTPases, including RhoA and Rac, and their downstream effectors, Rho-associated protein kinase (ROCK), the actin-binding protein, Filamin A and c-Jun N-terminal protein kinase (JNK)
- RHOA (Transforming protein RhoA) up-regulates the activity of ROCK1 by binding.
  Evidence (PMID 23151663; Homo sapiens): Planar cell polarity (pcp) signalling triggers activation of the small gtpases rhoa and rac1, which in turn activate rho kinase (rock) and jun-n-terminal kinase (jnk), respectively, leading to actin polymerization and microtubule stabilization.
  Evidence (PMID 25010901; Homo sapiens): Rho-associated coiled-coil containing kinases (ROCK) were originally identified as effectors of the RhoA small GTPase
- ROCK1 (Rho-associated protein kinase 1) up-regulates Satellite_cells_self-renewal (phenotype) by transcriptional regulation (indirect).
  Evidence (PMID 23290138; skeletal muscle): FN in the satellite cell niche is required for the maintenance of the overall satellite cell pool during muscle regeneration. Moreover, FN is necessary to potentiate Wnt7a signaling through the Fzd7/Scd4 receptor complex, which controls the regulation of satellite stem cell numbers
- DAAM1 (Disheveled-associated activator of morphogenesis 1) up-regulates the activity of RAC1 (indirect).
  Evidence (PMID 23151663; Homo sapiens): In pcp, dvl binds to proteins such as pkc, atypical pkc (apkc), dvl?associated Activator of morphogenesis 1 (daam1), dvl-associating protein with a high frequency of leu residues (daple) and partitioning defective 6 (par6), which are important for the regulation of small gtpases such as rho and rac and, consequently, the cytoskeleton and cell polarity58.
- DAAM1 up-regulates the activity of RHOA by binding.
  Evidence (PMID 19365405; Homo sapiens): B-catenin-independent wnt signaling can activate rho family gtpases through at least two mechanisms: (1) direct activation of rac1 by dvl;and (2) activation of rhoa via dvl-associated activator of morphogenesis-1 (daam1), possibly through the weak-similarity guaninenucleotide exchange factor (wgef)1.
- GSK3B/Axin/APC (complex: AXIN1, APC, GSK3B) down-regulates CTNNB1 by binding.
  Evidence (PMID 22083140; Homo sapiens): The role of apc is less clear, but it clearly binds to both b-catenin and axin, and could shuttle b-catenin from the plasma membrane and nucleus to the cytoplasmic axin complex.
  Evidence (PMID 9482734; Chlorocebus aethiops, COS-7 cell): Axin, a negative regulator of the Wnt signaling pathway, forms a complex with GSK-3beta and beta-catenin and promotes GSK-3beta-dependent phosphorylation of beta-catenin
- GSK3B/Axin/APC (complex) down-regulates the activity of CTNNB1 by phosphorylation at Thr41 (GIHSGATtTAPSLSG), Ser37 (YLDSGIHsGATTTAP), Ser33 (QQQSYLDsGIHSGAT).
  Evidence (PMID 23151663; Homo sapiens): Beta-catenin phosphorylation in vivo is sequentially carried out by two distinct kinases, ckialfa and gsk-3. Ckialfa phosphorylation of s45 proceeds and is required for subsequent gsk-3 phosphorylation of t41, s37, and s33 one key substrate of gsk3 is the transcriptional co-activator beta catenin, whichis inactivated by gsk3 mediated phosphorylation and targeted for proteasomal degradation in unstimulated cells.
  Evidence (PMID 16293724; Homo sapiens, colonic cancer cell): Because phosphorylation of β-catenin by GSK-3β leads to its rapid ubiquitination and subsequent degradation in the proteosome, inactivation of GSK-3β is often a prerequisite for stimulating the accumulation, nuclear translocation, and functional activity of β-catenin
  Evidence (PMID 19303846; Homo sapiens, neuron, brain): GSK3β regulates β-catenin stability by phosphorylating serine and threonine residues (Ser33/37 and Thr41) important for targeting β-catenin for ubiquitin-dependent proteasomal degradation
  Evidence (PMID 11955436; Homo sapiens): Wnt regulation of beta-catenin degradation is essential for development and carcinogenesis. beta-catenin degradation is initiated upon amino-terminal serine/threonine phosphorylation, which is believed to be performed by glycogen synthase kinase-3 (GSK-3) in complex with tumor suppressor proteins Axin and adnomatous polyposis coli (APC).
  Evidence (PMID 11955436; in vitro): β-catenin degradation is initiated upon amino-terminal serine/threonine phosphorylation, which is believed to be performed by glycogen synthase kinase-3 (GSK-3) in complex with tumor suppressor proteins Axin and adnomatous polyposis coli (APC)
  Evidence (PMID 16293724; Homo sapiens, colonic cancer cell): This leads to the inactivation and release of glycogen synthase kinase 3beta from its complex with axin, thereby relieving the inhibitory phosphorylation of beta-catenin and activating its signaling pathway.

Genes: APC, AXIN1, CTNNB1, DAAM1, DVL1, FN1, FZD1, FZD10, FZD2, FZD3, FZD4, FZD5, FZD6, FZD7, FZD8, FZD9, GSK3B, MYOD1, RAC1, RHOA, ROCK1, SDC4, WNT1, WNT10A, WNT10B, WNT11, WNT16, WNT2, WNT2B, WNT3, WNT3A, WNT4, WNT5A, WNT5B, WNT6, WNT7A, WNT7B, WNT8A, WNT8B, WNT9A, WNT9B

Pathway: Satellite: WNT
SIGNOR pathway: SIGNOR-ScWNT

The WNT pathways are important signaling cascades initiated by several Wnt proteins, which are highly conserved across species. Here are represented the canonical and non-canonical pathways. Both signaling cascades play a pivotal role in muscle regeneration. In particular they are involved in muscle satellite cell proliferation and differantiation. The canonical pathway act through the accumulation of beta catenin, and its translocation into the nuscleus, where it favors the activation of MyoD to promote skeletal muscle differentiation. The non-canonical WNT pathway (also called "planar cell polarity pathway" PCP) leads to the symmetric expansion of muscle satellite cells. Extracellular matrix components can strongly affect muscle regeneration, being able to influence the maintenance of the overall satellite cell pool. Fibronectin activates the WNT non-canonical pathway, potentiating Wnt7a signaling through the Fzd7/Scd4 receptor complex which controls the regulation of satellite stem cell number.